A mathematical model

Component fast_sodium_current_h_gate
  alpha_h = 20 * exp((-0.125) * (V + 75))
  beta_h = 2000 / (1 + 320 * exp((-0.1) * (V + 75)))
  d(h)/dtime = alpha_h * (1 - h) - beta_h * h
Component second_inward_calcium_current_f_Ca_gate
  E0_f = V + 34
  alpha_f_Ca = {25 if abs(E0_f) < delta_f; otherwise 6.25 * E0_f / (exp(E0_f / 4) - 1)}
  beta_f_Ca = 12 / (1 + exp((-E0_f) / 4))
  d(f_Ca)/dtime = (120 * (1 - f_Ca) * CaChoff + (1 - f_Ca) * (1 - CaChoff)) * beta_f_Ca - alpha_f_Ca * f_Ca
  CaChoff = Ca_i / (0.001 + Ca_i)
  CaChon = (1 - f_Ca) * (1 - CaChoff)
Component extracellular_calcium_concentration
  d(Ca_o)/dtime = (Cab - Ca_o) * K_diff - 1 * (i_siCa + i_NaCa + i_b_Ca) / (2 * 1 * Ve * F)
Component sodium_potassium_pump
  i_NaK = i_NaK_max * K_c / (K_mK + K_c) * Na_i / (K_mNa + Na_i)
Component potassium_background_current
  i_b_K = g_b_K * (V - E_K)
Component second_inward_calcium_current_d_gate
  E0_d = V + 24 - 5
  alpha_d = {120 if abs(E0_d) < delta_d; otherwise 30 * E0_d / (1 - exp((-1) * E0_d / 4))}
  beta_d = {120 if abs(E0_d) < delta_d; otherwise 12 * E0_d / (exp(E0_d / 10) - 1)}
  d(d)/dtime = alpha_d * (1 - d) - beta_d * d
Component sodium_background_current
  E_Na = RTONF * ln(Na_o / Na_i)
  i_b_Na = g_b_Na * (V - E_Na)
Component fast_sodium_current
  E_mh = RTONF * ln((Na_o + 0.12 * K_c) / (Na_i + 0.12 * K_i))
  i_Na = g_Na * m^3 * h * (V - E_mh)
Component fast_sodium_current_m_gate
  E0_m = V + 41
  alpha_m = {2000 if abs(E0_m) < delta_m; otherwise 200 * E0_m / (1 - exp((-0.1) * E0_m))}
  beta_m = 8000 * exp((-0.056) * (V + 66))
  d(m)/dtime = alpha_m * (1 - m) - beta_m * m
Component intracellular_potassium_concentration
  d(K_i)/dtime = (-1) / (1 * V_i * F) * (i_K1 + i_siK + i_b_K - 2 * i_NaK)
Component sarcoplasmic_reticulum_calcium_pump
  K_1 = K_cyca * K_xcs / K_srca
  K_2 = Ca_i + Ca_up * K_1 + K_cyca * K_xcs + K_cyca
  i_up = Ca_i / K_2 * alpha_up - Ca_up * K_1 / K_2 * beta_up
Component calcium_background_current
  E_Ca = 0.5 * RTONF * ln(Ca_o / Ca_i)
  i_b_Ca = g_b_Ca * (V - E_Ca)
Component membrane
  RTONF = R * T / F
  i_Stim = {stim_amplitude if time >= stim_start and time <= stim_end and time - stim_start - floor((time - stim_start) / stim_period) * stim_period <= stim_duration; otherwise 0}
  d(V)/dtime = (-(i_Stim + i_K1 + i_b_Na + i_b_Ca + i_b_K + i_NaK + i_NaCa + i_Na + i_si)) / C_m
Component time_independent_potassium_current
  E_K = RTONF * ln(K_c / K_i)
  i_K1 = g_K1 * K_c / (K_c + K_m_K1) * (V - E_K) / (1 + exp((V - E_K - 10) * 2 / RTONF))
Component intracellular_calcium_concentration
  V_Cell = 3.14159 * radius^2 * length
  V_i_ratio = 1 - V_e_ratio - V_up_ratio - V_rel_ratio
  V_i = V_Cell * V_i_ratio
  Ve = V_Cell * V_e_ratio
  d(Ca_i)/dtime = (-1) / (2 * 1 * V_i * F) * (i_siCa + i_b_Ca - 2 * i_NaCa) + i_rel * V_rel_ratio / V_i_ratio - dCaCalmoddt - dCaTropdt - i_up
  d(Ca_up)/dtime = V_i_ratio / V_up_ratio * i_up - i_trans
  d(Ca_rel)/dtime = V_up_ratio / V_rel_ratio * i_trans - i_rel
  d(Ca_Calmod)/dtime = alpha_Calmod * Ca_i * (Calmod - Ca_Calmod) - beta_Calmod * Ca_Calmod
  d(Ca_Trop)/dtime = alpha_Trop * Ca_i * (Trop - Ca_Trop) - beta_Trop * Ca_Trop
  dCaCalmoddt = alpha_Calmod * Ca_i * (Calmod - Ca_Calmod) - beta_Calmod * Ca_Calmod
  dCaTropdt = alpha_Trop * Ca_i * (Trop - Ca_Trop) - beta_Trop * Ca_Trop
Component Na_Ca_exchanger
  i_NaCa = k_NaCa * (exp(gamma * (n_NaCa - 2) * V / RTONF) * Na_i^n_NaCa * Ca_o - exp((gamma - 1) * (n_NaCa - 2) * V / RTONF) * Na_o^n_NaCa * Ca_i) / ((1 + d_NaCa * (Ca_i * Na_o^n_NaCa + Ca_o * Na_i^n_NaCa)) * (1 + Ca_i / 0.0069))
Component intracellular_sodium_concentration
  d(Na_i)/dtime = (-1) / (1 * V_i * F) * (i_Na + i_b_Na + i_NaK * 3 + i_NaCa * 3 + i_siNa)
Component calcium_release
  PrecFrac = 1 - ActFrac - ProdFrac
  VoltDep = exp(0.08 * (V - 40))
  RegBindSite = (Ca_i / (Ca_i + 0.0005))^2
  ActRate = 600 * VoltDep + 500 * RegBindSite
  InactRate = 60 + 500 * RegBindSite
  d(ActFrac)/dtime = PrecFrac * ActRate - ActFrac * InactRate
  d(ProdFrac)/dtime = ActFrac * InactRate - 0.6 * ProdFrac
  i_rel = ((ActFrac / (ActFrac + 0.25))^2 * K_m_rel + K_leak_rate) * Ca_rel
Component calcium_translocation
  i_trans = (Ca_up - Ca_rel) * alpha_tr
Component second_inward_calcium_current
  i_si = i_siCa + i_siK + i_siNa
  i_siCa = 4 * P_si * d * CaChon * (V - 50) / RTONF / (1 - exp((-1) * (V - 50) * 2 / RTONF)) * (Ca_i * exp(100 / RTONF) - Ca_o * exp((-2) * (V - 50) / RTONF))
  i_siK = 0.002 * P_si * d * CaChon * (V - 50) / RTONF / (1 - exp((-1) * (V - 50) / RTONF)) * (K_i * exp(50 / RTONF) - K_c * exp((-1) * (V - 50) / RTONF))
  i_siNa = 0.01 * P_si * d * CaChon * (V - 50) / RTONF / (1 - exp((-1) * (V - 50) / RTONF)) * (Na_i * exp(50 / RTONF) - Na_o * exp((-1) * (V - 50) / RTONF))

This is Hilemann-Noble Atrial Cell Model 1987 (CellML model).

Publication: PMID 2884668

This model is known to run in OpenCell and COR and reproduce the published results.
ABSTRACT: Interactions of electrogenic sodium-calcium exchange, calcium channel and sarcoplasmic reticulum in the mammalian heart have been explored by simulation of extracellular calcium transients measured with tetramethylmurexide in rabbit atrium. The approach has been to use the simplest possible formulations of these mechanisms, which together with a minimum number of additional mechanisms allow reconstruction of action potentials, intracellular calcium transients and extracellular calcium transients. A 3:1 sodium-calcium exchange stoichiometry is assumed. Calcium-channel inactivation is assumed to take place by a voltage-dependent mechanism, which is accelerated by a rise in intracellular calcium; intracellular calcium release becomes a major physiological regulator of calcium influx via calcium channels. A calcium release mechanism is assumed, which is both calcium- and voltage-sensitive, and which undergoes prolonged inactivation. 200 microM cytosolic calcium buffer is assumed. For most simulations only instantaneous potassium conductances are simulated so as to study the other mechanisms independently of time- and calcium-dependent outward current. Thus, the model reconstructs extracellular calcium transients and typical action-potential configuration changes during steady-state and non-steady-state stimulation from the mechanisms directly involved in trans-sarcolemmal calcium movements. The model predicts relatively small trans-sarcolemmal calcium movements during regular stimulation (ca. 2 mumol kg-1 fresh mass per excitation); calcium current is fully activated within 2 ms of excitation, inactivation is substantially complete within 30 ms, and sodium-calcium exchange significantly resists repolarization from approximately -30 mV. Net calcium movements many times larger are possible during non-steady-state stimulation. Long action potentials at premature excitations or after inhibition of calcium release can be supported almost exclusively by calcium current (net calcium influx 5-30 mumol kg-1 fresh mass); action potentials during potentiated post-stimulatory contractions can be supported almost exclusively by sodium-calcium exchange (net calcium efflux 4-20 mumol kg-1 fresh mass). Large calcium movements between the extracellular space and the sarcoplasmic reticulum can take place through the cytosol with virtually no contractile activation. The simulations provide integrated explanations of electrical activity, contractile function and trans-sarcolemmal calcium movements, which were outside the explanatory range of previous models.
The original paper reference is cited below:
Excitation-contraction coupling and extracellular calcium transients in rabbit atrium: reconstruction of the basic cellular mechanisms, Hilemann, D.W. and Noble, D. 1987, Proc. R. Soc. Lond. , B230, 163-205. PubMed ID: 2884668